Organism: Homo sapiens
Source: UbiBrowser, known E3 ligase substrates

Substrates (1):
- CBX5 (chromobox 5): PMID 24658274

E3 family: F-box
E3 ubiquitin ligase: FBXW10 (F-box and WD repeat domain containing 10)
